MNXR205510: reaction in the MetaNetX namespace

Reaction: 8 NADH (MNXM10) + 9 acetyl-CoA (MNXM1104266) + 6 FADH2 (MNXM1105762) + 20 H(+) (MNXM1) = 6 FAD (MNXM1364149) + linoelaidyl coenzyme A (MNXM1560664) + 8 CoA (MNXM727276) + 8 NAD(+) (MNXM8) + 8 H2O (WATER)
Mass and charge balanced.

The same reaction in each source database:
- VMH HMR_3409: 8 Water + 8 Nicotinamide adenine dinucleotide + 8 Coenzyme A + 6 Flavin adenine dinucleotide oxidized + linoelaidyl coenzyme A => 8 h + 8 Nicotinamide adenine dinucleotide - reduced + 9 Acetyl-CoA + 6 Flavin adenine dinucleotide reduced
